Regulog: L20_leader - Clostridiaceae
Species: Clostridiaceae
Database: RegPrecise 3
Biological process: Ribosome biogenesis
Regulator family: RF00558
Regulator type: RNA regulatory element
Genomes: Clostridium beijerincki NCIMB 8052 (3 genes); Clostridium perfringens ATCC 13124 (3 genes); Clostridium tetani E88 (2 genes); Clostridium acetobutylicum ATCC 824 (3 genes); Clostridium difficile 630 (3 genes); Clostridium sp. OhILAs (3 genes); Clostridium phytofermentans ISDg (3 genes); Clostridium novyi NT (3 genes); Clostridium cellulolyticum H10 (3 genes); Clostridium scindens ATCC 35704 (3 genes); Clostridium sp. SS2/1 (3 genes); Clostridium bolteae ATCC BAA-613 (3 genes); Clostridium botulinum A str. ATCC 3502 (3 genes); Clostridium leptum DSM 753 (3 genes); Clostridium kluyveri DSM 555 (2 genes); Clostridium bartlettii DSM 16795 (3 genes); Clostridium nexile DSM 1787 (3 genes); Clostridium hiranonis DSM 13275 (3 genes); Clostridium sp. L2-50 (3 genes)

Regulated gene orthologs, most conserved first:
- rplT (LSU ribosomal protein L20p): 19 of 19 genomes (Cbei_1571, CPF_2144, CTC02283, CAC2359, CD0687, Clos_1976, null, NT01CX_1763, Ccel_1313, CLOSCI_01279, CLOSS21_02199, CLOBOL_05436, CBO3135, CLOLEP_03301, CKL_3194, CLOBAR_01300, CLONEX_02669, CLOHIR_01894, CLOL250_00816)
- infC (Translation initiation factor 3): 18 of 19 genomes (Cbei_1569, CPF_2146, CTC02285, CAC2361, CD0685, Clos_1978, null, NT01CX_1761, Ccel_1311, CLOSCI_01277, CLOSS21_02197, CLOBOL_05438, CBO3137, CLOLEP_03303, CLOBAR_01302, CLONEX_02671, CLOHIR_01892, CLOL250_00814)
- rpmI (LSU ribosomal protein L35p): 18 of 19 genomes (Cbei_1570, CPF_2145, CAC2360, CD0686, Clos_1977, null, NT01CX_1762, Ccel_1312, CLOSCI_01278, CLOSS21_02198, CLOBOL_05437, CBO3136, CLOLEP_03302, CKL_3195, CLOBAR_01301, CLONEX_02670, CLOHIR_01893, CLOL250_00815)
